Curated chemical-gene interactions, Comparative Toxicogenomics Database (part 3 of 3)
Organism: Homo sapiens

- the compound inhibits the reaction [[Cadmium Chloride results in increased abundance of Cadmium] which results in increased palmitoylation of RAB2A protein] (PMID 38195004)
- the compound inhibits the reaction [[Cadmium Chloride results in increased abundance of Cadmium] which results in increased palmitoylation of RAB3B protein] (PMID 38195004)
- the compound inhibits the reaction [[Cadmium Chloride results in increased abundance of Cadmium] which results in increased palmitoylation of RANGAP1 protein] (PMID 38195004)
- the compound inhibits the reaction [[Cadmium Chloride results in increased abundance of Cadmium] which results in increased palmitoylation of RAP1B protein] (PMID 38195004)
- the compound inhibits the reaction [[Cadmium Chloride results in increased abundance of Cadmium] which results in increased palmitoylation of RAP2B protein] (PMID 38195004)
- the compound inhibits the reaction [[Cadmium Chloride results in increased abundance of Cadmium] which results in increased palmitoylation of RAP2C protein] (PMID 38195004)
- the compound binds to and results in increased expression of RARA protein (PMID 30076181)
- the compound inhibits the reaction [Am 580 results in decreased expression of RARA protein] (PMID 30076181)
- the compound inhibits the reaction [Tretinoin results in decreased expression of RARA protein] (PMID 30076181)
- [the compound results in increased susceptibility to Tretinoin] which results in increased expression of RARA protein (PMID 30076181)
- the compound promotes the reaction [Tretinoin results in increased expression of RARB mRNA] (PMID 30076181)
- the compound inhibits the reaction [[Cadmium Chloride results in increased abundance of Cadmium] which results in increased palmitoylation of RBM39 protein] (PMID 38195004)
- the compound inhibits the reaction [[Cadmium Chloride results in increased abundance of Cadmium] which results in increased palmitoylation of RECQL protein] (PMID 38195004)
- the compound inhibits the reaction [[Cadmium Chloride results in increased abundance of Cadmium] which results in increased palmitoylation of REEP5 protein] (PMID 38195004)
- the compound inhibits the reaction [[Cadmium Chloride results in increased abundance of Cadmium] which results in increased palmitoylation of RGS19 protein] (PMID 38195004)
- the compound inhibits the reaction [[Cadmium Chloride results in increased abundance of Cadmium] which results in increased palmitoylation of RGS20 protein] (PMID 38195004)
- the compound inhibits the reaction [[Cadmium Chloride results in increased abundance of Cadmium] which results in increased palmitoylation of RPL11 protein] (PMID 38195004)
- the compound inhibits the reaction [[Cadmium Chloride results in increased abundance of Cadmium] which results in increased palmitoylation of RPL17 protein] (PMID 38195004)
- the compound inhibits the reaction [[Cadmium Chloride results in increased abundance of Cadmium] which results in increased palmitoylation of RPL31 protein] (PMID 38195004)
- the compound inhibits the reaction [[Cadmium Chloride results in increased abundance of Cadmium] which results in increased palmitoylation of RPL39 protein] (PMID 38195004)
- the compound inhibits the reaction [[Cadmium Chloride results in increased abundance of Cadmium] which results in increased palmitoylation of RPLP0 protein] (PMID 38195004)
- the compound inhibits the reaction [[Cadmium Chloride results in increased abundance of Cadmium] which results in increased palmitoylation of RPN1 protein] (PMID 38195004)
- the compound inhibits the reaction [[Cadmium Chloride results in increased abundance of Cadmium] which results in increased palmitoylation of RPS13 protein] (PMID 38195004)
- the compound inhibits the reaction [[Cadmium Chloride results in increased abundance of Cadmium] which results in increased palmitoylation of RPS27L protein] (PMID 38195004)
- the compound inhibits the reaction [[Cadmium Chloride results in increased abundance of Cadmium] which results in increased palmitoylation of RPS5 protein] (PMID 38195004)
- the compound inhibits the reaction [[Cadmium Chloride results in increased abundance of Cadmium] which results in increased palmitoylation of RPS7 protein] (PMID 38195004)
- the compound inhibits the reaction [[Cadmium Chloride results in increased abundance of Cadmium] which results in increased palmitoylation of RPSA protein] (PMID 38195004)
- the compound inhibits the reaction [[Cadmium Chloride results in increased abundance of Cadmium] which results in increased palmitoylation of RRM1 protein] (PMID 38195004)
- the compound inhibits the reaction [[Cadmium Chloride results in increased abundance of Cadmium] which results in increased palmitoylation of S100A16 protein] (PMID 38195004)
- the compound inhibits the reaction [[Cadmium Chloride results in increased abundance of Cadmium] which results in increased palmitoylation of SAMD9 protein] (PMID 38195004)
- the compound inhibits the reaction [[Cadmium Chloride results in increased abundance of Cadmium] which results in increased palmitoylation of SCAMP1 protein] (PMID 38195004)
- the compound inhibits the reaction [[Cadmium Chloride results in increased abundance of Cadmium] which results in increased palmitoylation of SCAMP2 protein] (PMID 38195004)
- the compound inhibits the reaction [[Cadmium Chloride results in increased abundance of Cadmium] which results in increased palmitoylation of SCN7A protein] (PMID 38195004)
- the compound inhibits the reaction [[Cadmium Chloride results in increased abundance of Cadmium] which results in increased palmitoylation of SDHB protein] (PMID 38195004)
- the compound inhibits the reaction [[Cadmium Chloride results in increased abundance of Cadmium] which results in increased palmitoylation of SEC24D protein] (PMID 38195004)
- the compound inhibits the reaction [[Cadmium Chloride results in increased abundance of Cadmium] which results in increased palmitoylation of SELENBP1 protein] (PMID 38195004)
- the compound inhibits the reaction [[Cadmium Chloride results in increased abundance of Cadmium] which results in increased palmitoylation of SERINC1 protein] (PMID 38195004)
- the compound inhibits the reaction [[Cadmium Chloride results in increased abundance of Cadmium] which results in increased palmitoylation of SFT2D2 protein] (PMID 38195004)
- the compound inhibits the reaction [[Cadmium Chloride results in increased abundance of Cadmium] which results in increased palmitoylation of SIDT2 protein] (PMID 38195004)
- the compound inhibits the reaction [[Cadmium Chloride results in increased abundance of Cadmium] which results in increased palmitoylation of SKIC3 protein] (PMID 38195004)
- the compound inhibits the reaction [[Cadmium Chloride results in increased abundance of Cadmium] which results in increased palmitoylation of SLC17A5 protein] (PMID 38195004)
- the compound inhibits the reaction [[Cadmium Chloride results in increased abundance of Cadmium] which results in increased palmitoylation of SLC1A5 protein] (PMID 38195004)
- the compound inhibits the reaction [[Cadmium Chloride results in increased abundance of Cadmium] which results in increased palmitoylation of SLC30A1 protein] (PMID 38195004)
- the compound inhibits the reaction [[Cadmium Chloride results in increased abundance of Cadmium] which results in increased palmitoylation of SLC35F6 protein] (PMID 38195004)
- the compound inhibits the reaction [[Cadmium Chloride results in increased abundance of Cadmium] which results in increased palmitoylation of SLC39A14 protein] (PMID 38195004)
- the compound inhibits the reaction [[Cadmium Chloride results in increased abundance of Cadmium] which results in increased palmitoylation of SLC44A1 protein] (PMID 38195004)
- the compound inhibits the reaction [[Cadmium Chloride results in increased abundance of Cadmium] which results in increased palmitoylation of SLC44A2 protein] (PMID 38195004)
- the compound inhibits the reaction [[Cadmium Chloride results in increased abundance of Cadmium] which results in increased palmitoylation of SLC7A1 protein] (PMID 38195004)
- the compound inhibits the reaction [[Cadmium Chloride results in increased abundance of Cadmium] which results in increased palmitoylation of SLC8A1 protein] (PMID 38195004)
- the compound inhibits the reaction [[Cadmium Chloride results in increased abundance of Cadmium] which results in increased palmitoylation of SLC9A7 protein] (PMID 38195004)
- the compound inhibits the reaction [[Cadmium Chloride results in increased abundance of Cadmium] which results in increased palmitoylation of SNCA protein] (PMID 38195004)
- the compound inhibits the reaction [[Cadmium Chloride results in increased abundance of Cadmium] which results in increased palmitoylation of SNRNP70 protein] (PMID 38195004)
- the compound promotes the reaction [Tretinoin results in increased expression of SPI1 mRNA] (PMID 30076181)
- the compound inhibits the reaction [[Cadmium Chloride results in increased abundance of Cadmium] which results in increased palmitoylation of SPRYD7 protein] (PMID 38195004)
- the compound inhibits the reaction [[Cadmium Chloride results in increased abundance of Cadmium] which results in increased palmitoylation of SRRM2 protein] (PMID 38195004)
- the compound inhibits the reaction [[Cadmium Chloride results in increased abundance of Cadmium] which results in increased palmitoylation of ST6GALNAC4 protein] (PMID 38195004)
- the compound inhibits the reaction [[Cadmium Chloride results in increased abundance of Cadmium] which results in increased palmitoylation of STRAP protein] (PMID 38195004)
- the compound inhibits the reaction [[Cadmium Chloride results in increased abundance of Cadmium] which results in increased palmitoylation of SYNCRIP protein] (PMID 38195004)
- the compound inhibits the reaction [[Cadmium Chloride results in increased abundance of Cadmium] which results in increased palmitoylation of TCP1 protein] (PMID 38195004)
- the compound inhibits the reaction [[Cadmium Chloride results in increased abundance of Cadmium] which results in increased palmitoylation of TEAD1 protein] (PMID 38195004)
- the compound inhibits the reaction [[Cadmium Chloride results in increased abundance of Cadmium] which results in increased palmitoylation of TECR protein] (PMID 38195004)
- the compound inhibits the reaction [[Cadmium Chloride results in increased abundance of Cadmium] which results in increased palmitoylation of TENM3 protein] (PMID 38195004)
- the compound promotes the reaction [Tretinoin results in increased expression of TGM2 mRNA] (PMID 30076181)
- the compound inhibits the reaction [[Cadmium Chloride results in increased abundance of Cadmium] which results in increased palmitoylation of THY1 protein] (PMID 38195004)
- the compound inhibits the reaction [[Cadmium Chloride results in increased abundance of Cadmium] which results in increased palmitoylation of TM9SF2 protein] (PMID 38195004)
- the compound inhibits the reaction [[Cadmium Chloride results in increased abundance of Cadmium] which results in increased palmitoylation of TM9SF3 protein] (PMID 38195004)
- the compound inhibits the reaction [[Cadmium Chloride results in increased abundance of Cadmium] which results in increased palmitoylation of TMED1 protein] (PMID 38195004)
- the compound inhibits the reaction [[Cadmium Chloride results in increased abundance of Cadmium] which results in increased palmitoylation of TMEM184C protein] (PMID 38195004)
- the compound inhibits the reaction [[Cadmium Chloride results in increased abundance of Cadmium] which results in increased palmitoylation of TMEM214 protein] (PMID 38195004)
- the compound inhibits the reaction [[Cadmium Chloride results in increased abundance of Cadmium] which results in increased palmitoylation of TMEM44 protein] (PMID 38195004)
- the compound inhibits the reaction [[Cadmium Chloride results in increased abundance of Cadmium] which results in increased palmitoylation of TMEM87A protein] (PMID 38195004)
- the compound inhibits the reaction [[Cadmium Chloride results in increased abundance of Cadmium] which results in increased palmitoylation of TNKS1BP1 protein] (PMID 38195004)
- the compound inhibits the reaction [[Cadmium Chloride results in increased abundance of Cadmium] which results in increased palmitoylation of TPP1 protein] (PMID 38195004)
- the compound inhibits the reaction [[Cadmium Chloride results in increased abundance of Cadmium] which results in increased palmitoylation of TPP2 protein] (PMID 38195004)
- the compound inhibits the reaction [[Cadmium Chloride results in increased abundance of Cadmium] which results in increased palmitoylation of TRIM25 protein] (PMID 38195004)
- the compound inhibits the reaction [[Cadmium Chloride results in increased abundance of Cadmium] which results in increased palmitoylation of TRIP6 protein] (PMID 38195004)
- the compound inhibits the reaction [[Cadmium Chloride results in increased abundance of Cadmium] which results in increased palmitoylation of TSPAN4 protein] (PMID 38195004)
- the compound inhibits the reaction [[Cadmium Chloride results in increased abundance of Cadmium] which results in increased palmitoylation of TSPAN9 protein] (PMID 38195004)
- the compound inhibits the reaction [[Cadmium Chloride results in increased abundance of Cadmium] which results in increased palmitoylation of TTR protein] (PMID 38195004)
- the compound inhibits the reaction [[Cadmium Chloride results in increased abundance of Cadmium] which results in increased palmitoylation of TTYH3 protein] (PMID 38195004)
- the compound inhibits the reaction [[Cadmium Chloride results in increased abundance of Cadmium] which results in increased palmitoylation of TUBA1A protein] (PMID 38195004)
- the compound inhibits the reaction [[Cadmium Chloride results in increased abundance of Cadmium] which results in increased palmitoylation of TUBB3 protein] (PMID 38195004)
- the compound inhibits the reaction [[Cadmium Chloride results in increased abundance of Cadmium] which results in increased palmitoylation of TUBB6 protein] (PMID 38195004)
- the compound inhibits the reaction [[Cadmium Chloride results in increased abundance of Cadmium] which results in increased palmitoylation of UBAP2L protein] (PMID 38195004)
- the compound inhibits the reaction [[Cadmium Chloride results in increased abundance of Cadmium] which results in increased palmitoylation of UBC protein] (PMID 38195004)
- the compound promotes the reaction [Tretinoin results in increased expression of UBE2L1 mRNA] (PMID 30076181)
- the compound inhibits the reaction [[Cadmium Chloride results in increased abundance of Cadmium] which results in increased palmitoylation of UBE2L3 protein] (PMID 38195004)
- the compound inhibits the reaction [[Cadmium Chloride results in increased abundance of Cadmium] which results in increased palmitoylation of UBE2R2 protein] (PMID 38195004)
- the compound inhibits the reaction [[Cadmium Chloride results in increased abundance of Cadmium] which results in increased palmitoylation of UBR4 protein] (PMID 38195004)
- the compound inhibits the reaction [[Cadmium Chloride results in increased abundance of Cadmium] which results in increased palmitoylation of UGP2 protein] (PMID 38195004)
- the compound inhibits the reaction [[Cadmium Chloride results in increased abundance of Cadmium] which results in increased palmitoylation of UHRF1 protein] (PMID 38195004)
- the compound inhibits the reaction [[Cadmium Chloride results in increased abundance of Cadmium] which results in increased palmitoylation of USP5 protein] (PMID 38195004)
- the compound inhibits the reaction [[Cadmium Chloride results in increased abundance of Cadmium] which results in increased palmitoylation of UTY protein] (PMID 38195004)
- the compound inhibits the reaction [[Cadmium Chloride results in increased abundance of Cadmium] which results in increased palmitoylation of VAC14 protein] (PMID 38195004)
- the compound inhibits the reaction [[Cadmium Chloride results in increased abundance of Cadmium] which results in increased palmitoylation of VIM protein] (PMID 38195004)
- the compound inhibits the reaction [[Cadmium Chloride results in increased abundance of Cadmium] which results in increased palmitoylation of VPS50 protein] (PMID 38195004)
- the compound inhibits the reaction [[Cadmium Chloride results in increased abundance of Cadmium] which results in increased palmitoylation of WDR5 protein] (PMID 38195004)
- the compound inhibits the reaction [[Cadmium Chloride results in increased abundance of Cadmium] which results in increased palmitoylation of YES1 protein] (PMID 38195004)
- the compound inhibits the reaction [[Cadmium Chloride results in increased abundance of Cadmium] which results in increased palmitoylation of YWHAB protein] (PMID 38195004)
- the compound inhibits the reaction [[Cadmium Chloride results in increased abundance of Cadmium] which results in increased palmitoylation of YWHAZ protein] (PMID 38195004)
- the compound inhibits the reaction [[Cadmium Chloride results in increased abundance of Cadmium] which results in increased palmitoylation of ZDHHC18 protein] (PMID 38195004)
- the compound inhibits the reaction [[Cadmium Chloride results in increased abundance of Cadmium] which results in increased palmitoylation of ZDHHC5 protein] (PMID 38195004)
- the compound inhibits the reaction [[Cadmium Chloride results in increased abundance of Cadmium] which results in increased palmitoylation of ZNF207 protein] (PMID 38195004)
- the compound inhibits the reaction [[Cadmium Chloride results in increased abundance of Cadmium] which results in increased palmitoylation of ZNF670 protein] (PMID 38195004)
- the compound inhibits the reaction [[Cadmium Chloride results in increased abundance of Cadmium] which results in increased palmitoylation of ZNF808 protein] (PMID 38195004)

Effects on cell and tissue processes:
- the compound results in increased apoptotic process, in Blood, Cell Line, Tumor (PMID 23001822)
- the compound results in decreased cell growth, in Blood, Cell Line, Tumor (PMID 30076181)
- Tretinoin promotes the reaction [the compound results in decreased cell growth], in Blood, Cell Line, Tumor (PMID 30076181)
- the compound affects cellular cadmium ion homeostasis, in Lung, Fibroblasts, Cell Line, Intracellular Space (PMID 38195004)
- [the compound affects cellular cadmium ion homeostasis] which results in decreased uptake of Cadmium, in Lung, Fibroblasts, Cell Line, Intracellular Space (PMID 38195004)
- the compound promotes the reaction [Am 580 results in increased granulocyte differentiation], in Blood, Cell Line, Tumor (PMID 30076181)
- the compound promotes the reaction [[Arsenic Trioxide co-treated with Tretinoin] results in increased granulocyte differentiation], in Blood, Cell Line, Tumor (PMID 30076181)
- the compound promotes the reaction [Tretinoin results in increased granulocyte differentiation], in Blood, Cell Line, Tumor (PMID 30076181)
- the compound promotes the reaction [Tretinoin results in increased granulocyte differentiation], in HL-60 Cells (PMID 30076181)
- the compound promotes the reaction [Tretinoin results in increased granulocyte differentiation], in Blood, Tumor Cells, Cultured (PMID 30076181)
- [the compound results in increased susceptibility to Tretinoin] which results in increased granulocyte differentiation, in Blood, Cell Line, Tumor (PMID 30076181)
- Ro 41-5253 inhibits the reaction [the compound promotes the reaction [Tretinoin results in increased granulocyte differentiation]], in Blood, Cell Line, Tumor (PMID 30076181)
- the compound inhibits the reaction [[Cadmium Chloride results in increased abundance of Cadmium] which results in increased protein palmitoylation], in Lung, Fibroblasts, Cell Line (PMID 38195004)
- the compound results in decreased protein palmitoylation, in Lung, Fibroblasts, Cell Line (PMID 38195004)

Compound: 2-bromopalmitate (MeSH C022776)
